Caption: Plausible biosynthetic pathway of 1.
Paper: Anticancer and Anti-Neuroinflammatory Constituents Isolated from the Roots of Wasabia japonica. Jong Eel Park, et al. Antioxidants (Basel). 2022 Mar;11(3):482. PMC8944812, F3
Pathway figure: Anticancer and Anti-Neuroinflammatory Constituents Isolated from the Roots of Wasabia japonica
